ginsenoside C-Mx1 (cpd34192) in ModelSEED biochemistry

formula C47H80O17, charge 0, mass 917.139; SMILES CC(C)=CCCC(C)(O[C@@H]1O[C@H](CO[C@@H]2OC[C@@H](O)[C@H](O)[C@H]2O)[C@@H](O)[C@H](O)[C@H]1O)[C@H]1CC[C@]2(C)[C@@H]1[C@H](O)C[C@@H]1[C@@]3(C)CC[C@H](O[C@@H]4O[C@H](CO)[C@@H](O)[C@H](O)[C@H]4O)C(C)(C)[C@@H]3CC[C@]12C; InChIKey ZTQSADJAYQOCDD-HUGMCNGHSA-N

MetaCyc CPD-15461

Formed in:
- H2O + ginsenoside Rb3 => D-Glucose + ginsenoside C-Mx1 (rxn43941)
Consumed in:
- H2O + ginsenoside C-Mx1 => D-Glucose + ginsenoside Mx (rxn46408)